Reaction class: S0-S2a:C1a-*:C1a+C1b-C1a+C1b
KEGG reaction class RC00347 (atom-type changes at the reaction centre, the different atoms and the matched atoms)

## Substrate-product pairs
L-Methionine / S-Methyl-L-methionine
S-Methylthioglycolate / Dimethylsulfonioacetate
S,S-Dimethyl-beta-propiothetin / 3-(Methylthio)propanoate
[Cytochrome c] methionine / [Cytochrome c] S-methylmethionine
(2R)-2-Hydroxy-4-(methylsulfanyl)butanoate / (2R)-4-(Dimethylsulfaniumyl)-2-hydroxybutanoate

## Reactions
S-Adenosyl-L-methionine + L-Methionine <=> S-Adenosyl-L-homocysteine + S-Methyl-L-methionine (R00649)
Dimethylsulfonioacetate + L-Homocysteine <=> S-Methylthioglycolate + L-Methionine + H+ (R04153)
S-Adenosyl-L-methionine + [Cytochrome c] methionine <=> S-Adenosyl-L-homocysteine + [Cytochrome c] S-methylmethionine (R04717)
S,S-Dimethyl-beta-propiothetin + Tetrahydrofolate <=> 3-(Methylthio)propanoate + 5-Methyltetrahydrofolate (R10333)
S-Methyl-L-methionine + L-Selenocysteine <=> L-Methionine + Se-Methyl-L-selenocysteine (R10430)
S-Methyl-L-methionine + L-Homocysteine <=> 2 L-Methionine (R11063)
S-Adenosyl-L-methionine + (2R)-2-Hydroxy-4-(methylsulfanyl)butanoate <=> S-Adenosyl-L-homocysteine + (2R)-4-(Dimethylsulfaniumyl)-2-hydroxybutanoate (R12666)

## Pathways
Sulfur metabolism (rn00920)
Metabolic pathways (rn01100)
Microbial metabolism in diverse environments (rn01120)

## Orthologs
homocysteine S-methyltransferase [EC:2.1.1.10] (K00547)
dimethylsulfoniopropionate demethylase [EC:2.1.1.269] (K17486)
2-hydroxy-4-(methylsulfanyl)butanoate S-methyltransferase [EC:2.1.1.373] (K24666)
methionine S-methyltransferase [EC:2.1.1.12] (K28064)
MTHB methyltransferase / DMSHB decarboxylase (K28065)
